Relations of Homo sapiens MIR545 in Comparative Toxicogenomics Database, through Pathway Commons

MIR545 is affected by 2,3,7,8-tetrachlorodibenzodioxine [PMID 30096437]; Silver [PMID 24974767]; biphenyl-4-amine [PMID 24857880]; methamidophos [PMID 30602960].